Left side:
- 1,2-di-(9Z,12Z-octadecadienoyl)-sn-glycero-3-phosphocholine [1,2-di-[(9Z,12Z)-octadecadienoyl]-sn-glycero-3-phosphocholine]: CHEBI:42027; formula C44H80NO8P, charge 0; SMILES CCCCC/C=C\C/C=C\CCCCCCCC(=O)OC[C@H](COP(=O)([O-])OCC[N+](C)(C)C)OC(=O)CCCCCCC/C=C\C/C=C\CCCCC
- H2O [water]: CHEBI:15377; formula H2O, charge 0; SMILES O
Right side:
- 1-(9Z,12Z)-octadecadienoyl-sn-glycero-3-phosphocholine [1-linoleoyl-sn-glycero-3-phosphocholine]: CHEBI:28733; formula C26H50NO7P, charge 0; SMILES CCCCC/C=C\C/C=C\CCCCCCCC(=O)OC[C@@H](O)COP(=O)([O-])OCC[N+](C)(C)C
- (9Z,12Z)-octadecadienoate [linoleate]: CHEBI:30245; formula C18H31O2, charge -1; SMILES CCCCC/C=C\C/C=C\CCCCCCCC(=O)[O-]
- H(+) [hydron]: CHEBI:15378; formula H, charge 1; SMILES [H+]
Reaction SMILES (left to right): CCCCC/C=C\C/C=C\CCCCCCCC(=O)OC[C@H](COP(=O)([O-])OCC[N+](C)(C)C)OC(=O)CCCCCCC/C=C\C/C=C\CCCCC.[H]O[H]>>CCCCC/C=C\C/C=C\CCCCCCCC(=O)OC[C@@H](O)COP(=O)([O-])OCC[N+](C)(C)C.CCCCC/C=C\C/C=C\CCCCCCCC(=O)[O-].[H+]
Status: approved, chemically balanced.

Enzymes curated in Swiss-Prot (4 proteins, 4 organisms):
- Mus musculus (Mouse): Plaat3, Phospholipase A and acyltransferase 3 (Q8R3U1; physiological direction left-to-right; experimental; PMID:18614531)
- Homo sapiens (Human): PLAAT3, Phospholipase A and acyltransferase 3 (P53816; physiological direction left-to-right; by similarity)
- Pongo abelii (Sumatran orangutan) (Pongo pygmaeus abelii): PLAAT3, Phospholipase A and acyltransferase 3 (Q5R611; physiological direction left-to-right; by similarity)
- Rattus norvegicus (Rat): Plaat3, Phospholipase A and acyltransferase 3 (P53817; physiological direction left-to-right; by similarity)

Literature: PMID:18614531

These participants make up RHEA:56428: 1,2-di-(9Z,12Z-octadecadienoyl)-sn-glycero-3-phosphocholine + H2O = 1-(9Z,12Z)-octadecadienoyl-sn-glycero-3-phosphocholine + (9Z,12Z)-octadecadienoate + H(+)
Gene Ontology function: GO:0004623 A2-type glycerophospholipase activity
Specific form of: 1-acyl-2-(9Z,12Z)-octadecadienoyl-sn-glycero-3-phosphocholine + H2O = a 1-acyl-sn-glycero-3-phosphocholine + (9Z,12Z)-octadecadienoate + H(+) (RHEA:40643)
